Albizziin (cpd05180) in ModelSEED biochemistry

formula C4H9N3O3, charge 0, mass 147.0; SMILES NC(=O)NC[C@H]([NH3+])C(=O)[O-]; InChIKey GZYFIMLSHBLMKF-REOHCLBHSA-N

Synonyms: (2S)-2-amino-3-(carbamoylamino)propanoate; L-2-Amino-3-ureidopropionic acid; L-Albizziine; beta-ureidoalanine

KEGG C08264; MetaCyc CPD-18251

Formed in:
- Carbamoylphosphate + L-2,3-Diaminopropionate <=> Phosphate + Albizziin (rxn43583)
Consumed in:
- 8 NADPH + O2 + L-Alanine + L-Serine + 12 H+ + Malonyl-CoA + L-Asparagine + Albizziin + Fatty-Acids + Polyketide-ACP-Proteins + Hydroxymalonyl-ACP + Aminomalonyl-PCP <=> 9 H2O + 8 NADP + CoA + 2 CO2 + 2 ACP + proto-zwittermicin A-L-alaninyl-[PKS] (rxn45823)